A model for OsDRAP1-Mediated Stress Tolerance
Characterization of Transcription Factor Gene OsDRAP1 Conferring Drought Tolerance in Rice. Liyu Huang, et al. Front Plant Sci. 2018;9:94. PMC5799227, F8

A model for OsDRAP1-Mediated Stress Tolerance. Through a set of plant hormones pathways, the rice feels the stress signal and induce the expression of OsDRAP1. Interacting with other stress related proteins, including OsCBSX3, OsRACK1A, OsRZFP34, OsAPX2, and OsCATC, OsDRAP1 activate stress responsive genes which regulate water balance, redox homeostasis and vascular development directly or indirectly. Several stress responsive TFs (OsEATB, OsERF5, OsMYB4, and OsWRKY89) and a gene encoding cellulose synthase-like family A (CSLA11) induced by OsDRAP1 complex are likely to mediated by JA signaling pathway (OsJAZ8, OsJAZ13, Jasmonate-zim-domain protein 1, and Jasmonate O-methyltransferase). OsDRAP1 mediate stress tolerance especially DT via its regulation of these stress responding genes.
